Folic acid biosynthetic pathway in plants illustrating key catalysts involved at different steps
Bioengineering of crop plants for improved tetrahydrofolate production. Bhupendra Chaudhary, et al. Bioengineered. 2018;9(1):152-158. PMC5972932, F1

Folic acid biosynthetic pathway in plants illustrating key catalysts involved at different steps. These catalysts are primarily required for the production of pterins and p-ABA in the plant cell. The pterins are produced in the cytoplasm by purine metabolism and carried to mitochondria, whereas the p-ABA branch is initiated in plastids through shikimate pathway and subsequently p-ABA is transported to mitochondria for the production of folic acid in association with pterins. Certain folic acid rate-determining catalysts such as DHNA (folB) and DHPS (folP) are known for the regulation of folic acid production in the cell mainly through potential feedback regulation.
